SynGO synapse annotation of Rgs7
GO-CAM causal activity model. Organism: Mus musculus.
Rationale: Fig.5: "Subcellular localization of RGS7, Gβ5 and R7BP in PCs" - "Immunoreactivity for RGS7 and Gβ5 showed virtually the same subcellular localization in PCs (Figures 5A,B,D,E). Immunoparticles for both proteins were primarily detected postsynaptically in dendritic shafts and dendritic spines of PCs (83.5% of RGS7; n = 4.417; and 82.8% of Gβ5; n = 2.253), with low labeling detected in presynaptic terminals and axons (16.5% of RGS7; n = 871; and 17.2% of Gβ5; n = 469; Figures 5A,B,D,E). Postsynaptically, labeling for RGS7 and Gβ5 was found primarily along the plasma membrane (28.9% of RGS7; n = 1.536; and 27.3% of Gβ5; n = 747) but also associated with the endoplasmic reticulum (ER) cisterna of dendritic shafts and spine apparatus (54.6% of RGS7; n = 2.899; and 55.5% of Gβ5; n = 1.516; Figures 5A,B,D,E). RGS7 and Gβ5 were observed primarily at extrasynaptic and perisynaptic positions in dendritic spines establishing synaptic contact with parallel fiber AT (Figures 5A,B,D,E).". Experimental description: - "Six adults (P60) C57BL/6 mice obtained from the Animal House Facility, School of Medicine, University of Castilla-La Mancha, were used in this study"

Annotated activities:
1. activity of Rgs7 [electron microscopy, immunodetection assay: PMID 27965545]
   occurs in: presynapse (part of cerebellum) [PMID 27965545]

Gene products: Rgs7